hsa-miR-7152-3p
Homo sapiens, miRTarBase

Content: experimentally tested microRNA to target interactions; genes are those of the organism named

Weak evidence from HITS-CLIP, PMID 19536157 (8):
APOL6, CX3CL1, DGCR6L, MPPED1, NFAM1, PIANP, PIGR, THRA

Weak evidence from HITS-CLIP, PMID 21572407 (1):
TMEM184B

Weak evidence from HITS-CLIP, PMID 23313552 (2):
- KCNK6 (potassium two pore domain channel subfamily K member 6)
- CEMIP2 (cell migration inducing hyaluronidase 2)

Weak evidence from HITS-CLIP, PMID 23824327 (9):
- BOLA1 (bolA family member 1)
- CXCL12 (C-X-C motif chemokine ligand 12)
- GATAD1 (GATA zinc finger domain containing 1)
- GNAZ (G protein subunit alpha z)
- IP6K1 (inositol hexakisphosphate kinase 1)
- LIMD1 (LIM domain containing 1)
- MED18 (mediator complex subunit 18)
- SRM (spermidine synthase)
- WDR70 (WD repeat domain 70)

Weak evidence from PAR-CLIP, PMID 20371350 (4):
BBS10 GINM1 KDM6B RAPGEF2

Weak evidence from PAR-CLIP, PMID 22012620 (1):
TNFRSF10D

Weak evidence from PAR-CLIP, PMID 22291592 (1):
LRRC58

Weak evidence from PAR-CLIP, PMID 23446348 (1):
FEM1B

Weak evidence from PAR-CLIP, PMID 26701625 (6):
BCL2L1, MAP2K7, CTDP1, ZNF461, CHAC1, SEPTIN4

Weak evidence from PAR-CLIP, PMID 27292025 (2):
- MTRNR2L11 (MT-RNR2 like 11 (pseudogene))
- RPS6KL1 (ribosomal protein S6 kinase like 1)
